Pseudomonas aeruginosa PA14 (BioModels MODEL2205090001): Reactions with no subsystem (part 5 of 5)
Organism: Pseudomonas aeruginosa UCBPP-PA14
573 reactions and 392 genes.

449. TDSK_PA, EC 2.7.1.130
   Lipid A Disaccharide + ATP ⇌ Pseudomonas aeruginosa Lipid A precursor + ADP + H+  (cytosol)
   Genes: PA14_25510

450. Hydrogen peroxide reductase (thioredoxin) (THIORDXi), EC 1.11.1.16, 1.11.1.15
   Hydrogen peroxide + Reduced thioredoxin → 2 H2O + Oxidized thioredoxin  (cytosol)
   Genes: (PA14_51290 or PA14_53300 or PA14_01710 or PA14_18690 or PA14_31810) and (PA14_69200 or PA14_11340 or PA14_29280)

451. THRAi, EC 4.1.2.5
   L-Threonine → Acetaldehyde + Glycine  (cytosol)
   Genes: PA14_52610 or PA14_71440

452. UDP-N-acetylmuramoyl-L-alanyl-D-glutamyl-meso-2,6-diaminopimelate synthetase (UAAGDS), EC 6.3.2.13
   Meso-2,6-Diaminoheptanedioate + ATP + UDP-N-acetylmuramoyl-L-alanyl-D-glutamate → ADP + H+ + Phosphate + UDP-N-acetylmuramoyl-L-alanyl-D-gamma-glutamyl-meso-2,6-diaminopimelate  (cytosol)
   Genes: PA14_57410

453. Carnitine 3 dehydrogenase (CRNDH), EC 1.1.1.108, 3.1.2.-
   L-Carnitine + Nicotinamide adenine dinucleotide → 3 dehydrocarnitine + H+ + Nicotinamide adenine dinucleotide - reduced  (cytosol)
   Genes: PA14_71120 and PA14_71140

454. Aminopeptidase (AMPEP11), EC 3.4.13.9
   gly-pro-L + H2O → Glycine + L-Proline  (cytosol)
   Genes: PA14_58375

455. Dihydoorotic acid dehydrogenase (quinone8) (DHORD2), EC 1.3.5.2
   (S)-Dihydroorotate + Ubiquinone-8 → Orotate + Ubiquinol-8  (cytosol)
   Genes: PA14_24640

456. 2-octaprenyl-6-methoxyphenol hydroxylase (OMPHHX), EC 1.14.13.-
   2-Octaprenyl-6-methoxyphenol + 0.5 O2 → 2-Octaprenyl-6-methoxy-1,4-benzoquinol  (cytosol)
   Genes: PA14_68980

457. 2-Octaprenyl-6-methoxy-benzoquinol methylase (OMBZLM), EC 2.1.1.201, 2.1.1.163
   2-Octaprenyl-6-methoxy-1,4-benzoquinol + S-Adenosyl-L-methionine → 2-Octaprenyl-3-methyl-6-methoxy- 1,4-benzoquinol + S-Adenosyl-L-homocysteine + H+  (cytosol)
   Genes: PA14_66900

458. 2-Octaprenyl-3-methyl-6-methoxy-1,4-benzoquinol hydroxylase (OMMBLHX), EC 1.14.13.-
   2-Octaprenyl-3-methyl-6-methoxy- 1,4-benzoquinol + 0.5 O2 → 2-Octaprenyl-3-methyl-5-hydroxy-6-methoxy-1,4-benzoquinol  (cytosol)
   Genes: PA14_08400 or PA14_68955

459. 3-Dimethylubiquinonol 3-methyltransferase (DMQMT), EC 2.1.1.64, 2.1.1.222
   2-Octaprenyl-3-methyl-5-hydroxy-6-methoxy-1,4-benzoquinol + S-Adenosyl-L-methionine → S-Adenosyl-L-homocysteine + H+ + Ubiquinol-8  (cytosol)
   Genes: PA14_23220

460. Superoxide dismutase (SPODMpp), EC 1.15.1.1
   2 H+ + 2 Superoxide anion → Hydrogen peroxide + O2  (periplasm)
   Genes: PA14_56780 or PA14_58000

461. Precorrin 3A + Oxygen <=> Precorrin 3B (NAD) (R05217_nad), EC 1.14.13.83
   Precorrin 3 A + 2 H+ + Nicotinamide adenine dinucleotide - reduced + O2 → H2O + Nicotinamide adenine dinucleotide + Precorrin 3B  (cytosol)
   Genes: PA14_26485

462. Hydrogenobyrinic acid a c diamide synthase  glutamine hydrolysing (HYGBDIAS), EC 6.3.5.11, 6.3.5.9
   2 ATP + 2 L-Glutamine + H2O + Hydrogenobyrinate → Hydrogenobyrinate a,c diamide + 2 ADP + 2 L-Glutamate + 2 H+ + Diphosphate  (cytosol)
   Genes: PA14_47760

463. Cob(II)yrinic acid a,c-diamide reductase (CYRDAR), EC 1.13.11.79
   2 Cob(II)yrinate a,c diamide + Nicotinamide adenine dinucleotide - reduced → 2 Cob(I)yrinate a,c diamide + H+ + Nicotinamide adenine dinucleotide  (cytosol)
   Genes: PA14_47750

464. Cob(I)yrinic acid a,c-diamide adenosyltransferase (CYRDAAT), EC 2.5.1.17
   ATP + Cob(I)yrinate a,c diamide + H+ → Adenosyl cobyrinate diamide + Inorganic triphosphate  (cytosol)
   Genes: PA14_47790

465. Adenosylcobyric acid synthase (glutamine-hydrolysing) (ADCYRS), EC 6.3.5.10
   Adenosyl cobyrinate diamide + 4 ATP + 4 L-Glutamine + 4 H2O → Adenosylcobyric acid + 4 ADP + 4 L-Glutamate + 4 H+ + 4 Phosphate  (cytosol)
   Genes: PA14_47690

466. L ornithine 5 monooxygenase (ORN5O), EC 1.13.12.-
   Nicotinamide adenine dinucleotide - reduced + O2 + Ornithine → H2O + N5 hydroxyL ornithine + Nicotinamide adenine dinucleotide  (cytosol)
   Genes: PA14_33810

467. Pyoverdine maduration I (PYOVDM1)
   Ferribactin Pputida KT2440 specific → Pyoverdine precursor I  (periplasm)
   Genes: PA14_33720 and PA14_33710 and PA14_33740

468. Pyoverdine maduration 2 (PYOVDM2)
   Pyoverdine precursor I → Pyoverdine P putida specific  (periplasm)
   Genes: PA14_33730

469. GDP mannose 6 dehydrogenase (GDPMANNDH), EC 1.1.1.132
   GDP-D-mannose + H2O + 2 Nicotinamide adenine dinucleotide → GDP D mannuronate + 3 H+ + 2 Nicotinamide adenine dinucleotide - reduced  (cytosol)
   Genes: PA14_18580

470. Methylglutaconyl-CoA hydratase (MGCH), EC 4.2.1.18
   3-Methylglutaconyl-CoA + H2O → Hydroxymethylglutaryl CoA  (cytosol)
   Genes: PA14_38470

471. Hydroxymethylglutaryl-CoA lyase (HMGL), EC 4.1.3.4
   Hydroxymethylglutaryl CoA → Acetoacetate + Acetyl-CoA  (cytosol)
   Genes: PA14_38490

472. Quinol monooxygenase (Ubiquinol-8) (QMO2)
   2 O2 + Ubiquinol-8 → 2 H+ + 2 Superoxide anion + Ubiquinone-8  (cytosol)
   Genes: PA14_18180

473. malonate decarboxylase (rxn12206), EC 2.3.1.187, 4.1.1.87
   H+ + Malonate → CO2 + Acetate  (cytosol)
   Genes: PA14_02550 and PA14_02570 and PA14_02580 and PA14_02590

474. Acetyl-CoA C-acyltransferase (decanoyl-CoA) (r) (ACACT5r), EC 2.3.1.9, 2.3.1.16
   3-Oxododecanoyl-CoA + Coenzyme A → Acetyl-CoA + Decanoyl-CoA (n-C10:0CoA)  (cytosol)
   Genes: PA14_25090 or PA14_26010

475. Acyl-CoA dehydrogenase (decanoyl-CoA) (ACOAD4f), EC 1.3.99.3, 1.3.8.7, 1.3.99.-
   Decanoyl-CoA (n-C10:0CoA) + Flavin adenine dinucleotide oxidized ⇌ Trans-Dec-2-enoyl-CoA + Flavin adenine dinucleotide reduced  (cytosol)
   Genes: PA14_27730 or PA14_68510 or PA14_31580

476. Fatty-acid-CoA thioesterase (decanoate) (FACOAE100), EC 3.1.2.2, 3.1.2.-
   Decanoyl-CoA (n-C10:0CoA) + H2O → Coenzyme A + Decanoate (n-C10:0) + H+  (cytosol)
   Genes: PA14_12870

477. 3-deoxy-manno-octulosonate-8-phosphatase (KDOPP), EC 3.1.3.45
   H2O + 3-Deoxy-D-manno-octulosonate 8-phosphate → 3-Deoxy-D-manno-2-octulosonate + Phosphate  (cytosol)
   Genes: PA14_57900

478. 3-deoxy-manno-octulosonate cytidylyltransferase (KDOCT2), EC 2.7.7.38
   CTP + 3-Deoxy-D-manno-2-octulosonate → CMP-3-deoxy-D-manno-octulosonate + Diphosphate  (cytosol)
   Genes: PA14_25530

479. TRSARrirr, EC 1.1.1.60
   2-Hydroxy-3-oxopropanoate + H+ + Nicotinamide adenine dinucleotide - reduced → (R)-Glycerate + Nicotinamide adenine dinucleotide  (cytosol)
   Genes: PA14_45020

480. Arsenate reductase (ASR), EC 1.20.4.1
   Arsenate + 2 Reduced glutathione → Arsenite + Oxidized glutathione + H2O  (cytosol)
   Genes: PA14_51980 or PA14_35100

481. FAD reductase (FADRx), EC 1.5.1.45, 1.5.1.36, 1.5.1.37
   Flavin adenine dinucleotide oxidized + H+ + Nicotinamide adenine dinucleotide - reduced → Flavin adenine dinucleotide reduced + Nicotinamide adenine dinucleotide  (cytosol)
   Genes: PA14_10990

482. VALDHrirr, EC 1.4.1.9
   H2O + Nicotinamide adenine dinucleotide + L-Valine → 3-Methyl-2-oxobutanoate + H+ + Nicotinamide adenine dinucleotide - reduced + Ammonium  (cytosol)
   Genes: PA14_19870

483. 2-oxoisovalerate dehydrogenase (acylating; 3-methyl-2-oxobutanoate) (OIVD2), EC 1.2.1.25, 1.2.4.4, 1.8.1.4, 2.3.1.168
   3-Methyl-2-oxobutanoate + Coenzyme A + Nicotinamide adenine dinucleotide → CO2 + Nicotinamide adenine dinucleotide - reduced + Isobutyryl-CoA  (cytosol)
   Genes: PA14_35530 and PA14_35520 and PA14_35500 and PA14_35490

484. Acyl CoA dehydrogenase  isobutyryl CoA (ACOADH2), EC 1.3.99.2
   O2 + 2 Isobutyryl-CoA → 2 H2O + 2 2-Methylprop-2-enoyl-CoA  (cytosol)
   Genes: PA14_30500 or PA14_54630 or PA14_31540

485. GDP 4 dehydro 6 deoxy D mannose reductase (RMD), EC 1.1.1.281
   GDP-4-dehydro-6-deoxy-D-mannose + H+ + Nicotinamide adenine dinucleotide phosphate - reduced → GDP-D-rhamnose + Nicotinamide adenine dinucleotide phosphate  (cytosol)
   Genes: PA14_72000

486. SUCD4i, EC 1.5.5.1
   Flavin adenine dinucleotide reduced + Ubiquinone-8 → Flavin adenine dinucleotide oxidized + Ubiquinol-8  (cytosol)
   Genes: PA14_25880 and PA14_25860 and PA14_25840

487. SUCD4i_q9, EC 1.5.5.1
   Flavin adenine dinucleotide reduced + Ubiquinone-9 → Flavin adenine dinucleotide oxidized + Ubiquinol-9  (cytosol)
   Genes: PA14_25880 and PA14_25860 and PA14_25840

488. BTDD_SS, EC 1.1.1.76, 1.1.1.304, 1.1.1.-
   (2S,3S)-Butane-2,3-diol + Nicotinamide adenine dinucleotide ⇌ S Acetoin + H+ + Nicotinamide adenine dinucleotide - reduced  (cytosol)
   Genes: PA14_10280

489. BTDD_meso, EC 1.1.1.303, 1.1.1.4, 1.1.1.-
   Meso-2,3-Butanediol + Nicotinamide adenine dinucleotide ⇌ S Acetoin + H+ + Nicotinamide adenine dinucleotide - reduced  (cytosol)
   Genes: PA14_10230 or PA14_10900

490. Acetoin dehydrogenase (S-form) (ACTD2_SS)
   S Acetoin + Coenzyme A + Nicotinamide adenine dinucleotide → Acetaldehyde + Acetyl-CoA + H+ + Nicotinamide adenine dinucleotide - reduced  (cytosol)
   Genes: PA14_10260 and PA14_10250 and PA14_10240 and PA14_10270

491. PHZF, EC 5.3.3.17
   trans-2,3-dihydro-3-hydroxyanthranilic acid → (1R,6S)-6-Amino-5-oxocyclohex-2-ene-1-carboxylate  (cytosol)
   Genes: PA14_09420 or PA14_39890

492. PHZAB
   2 (1R,6S)-6-Amino-5-oxocyclohex-2-ene-1-carboxylate → 2 H2O + (1R,6R)-1,4,5,5a,6,9-Hexahydrophenazine-1,6-dicarboxylate  (cytosol)
   Genes: (PA14_09470 and PA14_09480) or (PA14_39960 and PA14_39970)

493. PHZGPCA, EC 1.4.3.5
   (1R,6R)-1,4,5,5a,6,9-Hexahydrophenazine-1,6-dicarboxylate + 3 O2 → CO2 + 3 Hydrogen peroxide + phenazine-1-carboxylic acid  (cytosol)
   Genes: PA14_09410 or PA14_39880

494. Purine-nucleoside phosphorylase (PNP_1), EC 3.2.2.1
   Phosphate + N Ribosylnicotinamide ⇌ Nicotinamide + Alpha-D-Ribose 1-phosphate + H+  (cytosol)
   Genes: PA14_01760

495. Ribose 1-phosphokinase (R1PK)
   ATP + Alpha-D-Ribose 1-phosphate → D-Ribose 1,5-bisphosphate + ADP + H+  (cytosol)

496. TRNA guanosine34 transglycosylase  trnaasp (TGTASE3), EC 2.4.2.29
   TRNA(Asp) + 7-aminomethyl-7-deazaguanine → TRNA Asp preQ1 modified + Guanine  (cytosol)
   Genes: PA14_14600

497. S adenosylmethioninetRNA ribosyltransferase isomerase  trnaasp (QUEA3), EC 2.4.99.17
   S-Adenosyl-L-methionine + TRNA Asp preQ1 modified → Trnaasp epoxyqueuosine34 + Adenine + 2 H+ + L-Methionine  (cytosol)
   Genes: PA14_14590

498. Epoxyqueuosine reductase  trnaasp (QOR3), EC 1.17.99.6
   H+ + Nicotinamide adenine dinucleotide - reduced + Trnaasp epoxyqueuosine34 → TRNA asp queuosine34 + H2O + Nicotinamide adenine dinucleotide  (cytosol)
   Genes: PA14_65400

499. TRNA guanosine34 transglycosylase  trnatyr (TGTASE2), EC 2.4.2.29
   7-aminomethyl-7-deazaguanine + TRNA(Tyr) → TRNA Tyr preQ1 modified + Guanine  (cytosol)
   Genes: PA14_14600

500. S adenosylmethioninetRNA ribosyltransferase isomerase  trnatyr (QUEA2), EC 2.4.99.17
   S-Adenosyl-L-methionine + TRNA Tyr preQ1 modified → Trnatyr epoxyqueuosine34 + Adenine + 2 H+ + L-Methionine  (cytosol)
   Genes: PA14_14590

501. Epoxyqueuosine reductase  trnatyr (QOR2), EC 1.17.99.6
   H+ + Nicotinamide adenine dinucleotide - reduced + Trnatyr epoxyqueuosine34 → TRNA tyr queuosine34 + H2O + Nicotinamide adenine dinucleotide  (cytosol)
   Genes: PA14_65400

502. TRNA guanosine34 transglycosylase  trnahis (TGTASE1), EC 2.4.2.29
   7-aminomethyl-7-deazaguanine + TRNA(His) → L Histidyl tRNA His preQ1 modified + Guanine  (cytosol)
   Genes: PA14_14600

503. S adenosylmethioninetRNA ribosyltransferase isomerase  trnahis (QUEA1), EC 2.4.99.17
   S-Adenosyl-L-methionine + L Histidyl tRNA His preQ1 modified → L Histidyl tRNA His epoxyqueuosine34 + Adenine + 2 H+ + L-Methionine  (cytosol)
   Genes: PA14_14590

504. Epoxyqueuosine reductase  trnahis (QOR1), EC 1.17.99.6
   H+ + Nicotinamide adenine dinucleotide - reduced + L Histidyl tRNA His epoxyqueuosine34 → L Histidyl tRNA His queuosine34 + H2O + Nicotinamide adenine dinucleotide  (cytosol)
   Genes: PA14_65400

505. 2 oxo 4 hydroxy 4 carboxy 5 ureidoimidazoline decarboxylase  alltn R producing (OHCUDC2)
   5-Hydroxy-2-oxo-4-ureido-2,5-dihydro-1H-imidazole-5-carboxylate + H+ → Allantoin + CO2  (cytosol)
   Genes: PA_s0001

506. 5-Hydroxy-2-oxo-4-ureido-2,5-dihydro-1H-imidazole-5-carboxylate decarboxylase, spontaneous (5HPUDICDC_c)
   5-Hydroxy-2-oxo-4-ureido-2,5-dihydro-1H-imidazole-5-carboxylate + H+ → Allantoin + CO2  (cytosol)
   Genes: PA14_44840

507. Allantoinase (ALLTN), EC 3.5.2.5
   Allantoin + H2O → Allantoate + H+  (cytosol)
   Genes: PA14_44830

508. SAOR, EC 1.1.1.-, 1.1.1.304, 1.1.1.76
   Diacetyl + Nicotinamide adenine dinucleotide - reduced + H+ → S Acetoin + Nicotinamide adenine dinucleotide  (cytosol)
   Genes: PA14_10280

509. ACTD_1, EC 1.1.1.-, 1.1.1.303, 1.1.1.4
   Diacetyl + Nicotinamide adenine dinucleotide - reduced + H+ → R Acetoin + Nicotinamide adenine dinucleotide  (cytosol)
   Genes: PA14_10230 or PA14_10900

510. BTDD_SS_cyt, EC 1.1.2.8
   (2S,3S)-Butane-2,3-diol + 2 Ferricytochrome c → S Acetoin + 2 Ferrocytochrome c  (cytosol)
   Genes: PA14_38860

511. Enterobactin Fe(III) binding (spontaneous) (FEENTERexs)
   Enterochelin + Fe3+ → Fe-enterobactin  (extracellular space)
   Genes: PA_s0001

512. ALCD1_ros, EC 1.11.1.6
   Methanol + Hydrogen peroxide → Formaldehyde + 2 H2O  (cytosol)
   Genes: PA14_09150 or PA14_36810 or PA14_61040

513. ALKOXDODEC, EC 1.18.1.1, 1.14.15.3
   n-Dodecane + 2 Rubredoxin reduced + O2 + 2 H+ → 1-Dodecanol + 2 Rubredoxin oxidized + H2O  (cytosol)
   Genes: (PA14_44700 or PA14_30810) and (PA14_70630 or PA14_70640)

514. ALKOXTETDEC, EC 1.18.1.1, 1.14.15.3
   n-Tetradecane + 2 Rubredoxin reduced + O2 + 2 H+ → 1-Tetradecanol + 2 Rubredoxin oxidized + H2O  (cytosol)
   Genes: (PA14_44700 or PA14_30810) and (PA14_70630 or PA14_70640)

515. ALKOXHEXDEC, EC 1.18.1.1, 1.14.15.3
   n-Hexadecane + 2 Rubredoxin reduced + O2 + 2 H+ → 1-Hexadecanol + 2 Rubredoxin oxidized + H2O  (cytosol)
   Genes: (PA14_44700 or PA14_30810) and (PA14_70630 or PA14_70640)

516. RDXRx, EC 1.18.1.1
   Nicotinamide adenine dinucleotide + 2 Rubredoxin reduced + H+ → Nicotinamide adenine dinucleotide - reduced + 2 Rubredoxin oxidized  (cytosol)
   Genes: (PA14_70620 and PA14_70630) or (PA14_70620 and PA14_70640)

517. RDXRy, EC 1.18.1.1
   Nicotinamide adenine dinucleotide phosphate + 2 Rubredoxin reduced + H+ → Nicotinamide adenine dinucleotide phosphate - reduced + 2 Rubredoxin oxidized  (cytosol)
   Genes: (PA14_70620 and PA14_70630) or (PA14_70620 and PA14_70640)

518. Nitric oxide dioxygenase (NODOx), EC 1.14.12.17
   Nicotinamide adenine dinucleotide - reduced + 2 Nitric oxide + 2 O2 → H+ + Nicotinamide adenine dinucleotide + 2 Nitrate  (cytosol)
   Genes: PA14_29640

519. NTRARz, EC 1.11.1.15
   Nitrate + Reduced thioredoxin → H2O + Nitrite + Oxidized thioredoxin  (cytosol)
   Genes: PA14_18690

520. Nitric oxide dioxygenase (NODOy), EC 1.14.12.17
   Nicotinamide adenine dinucleotide phosphate - reduced + 2 Nitric oxide + 2 O2 → H+ + Nicotinamide adenine dinucleotide phosphate + 2 Nitrate  (cytosol)
   Genes: PA14_29640

521. NODOx2, EC 1.14.12.17
   Nicotinamide adenine dinucleotide phosphate - reduced + 2 Nitric oxide + H+ → H2O + Nitrous oxide + Nicotinamide adenine dinucleotide phosphate  (cytosol)
   Genes: PA14_29640

522. NODOy2, EC 1.14.12.17
   Nicotinamide adenine dinucleotide - reduced + 2 Nitric oxide + H+ → H2O + Nitrous oxide + Nicotinamide adenine dinucleotide  (cytosol)
   Genes: PA14_29640

523. L-aspartate oxidase (ASPO3), EC 1.4.3.16
   L-Aspartate + Ubiquinone-8 → H+ + Iminoaspartate + Ubiquinol-8  (cytosol)
   Genes: PA14_54450

524. N formimino L glutamate inimohydrolase (FORGLUIH2), EC 3.5.3.13
   N-Formimidoyl-L-glutamate + H2O + H+ → N-Formyl-L-glutamate + Ammonium  (cytosol)
   Genes: PA14_67440

525. N Formyl L glutamate amidohydrolase (NFORGLUAH2), EC 3.5.3.8
   N-Formyl-L-glutamate + H2O → Formate + L-Glutamate  (cytosol)
   Genes: PA14_67240

526. Phospholipase A2 (phosphatidylethanolamine, n-C12:0) (periplasm) (PLIPA2E120pp)
   H2O + Phosphatidylethanolamine (didodecanoyl, n-C12:0) → 1-Acyl-sn-glycero-3-phosphoethanolamine (n-C12:0) + Dodecanoate (n-C12:0) + H+  (periplasm)

527. Lysophospholipase L1 (2-acylglycerophosphoethanolamine, n-C12:0) (periplasm) (LPLIPAL1E120pp), EC 3.1.1.5, 3.1.2.-
   1-Acyl-sn-glycero-3-phosphoethanolamine (n-C12:0) + H2O → Dodecanoate (n-C12:0) + Sn-Glycero-3-phosphoethanolamine + H+  (periplasm)
   Genes: PA14_27160

528. Phospholipase A2 (phosphatidylethanolamine, n-C16:1) (periplasm) (PLIPA2E161pp)
   H2O + Phosphatidylethanolamine (dihexadec-9enoyl, n-C16:1) → 1-Acyl-sn-glycero-3-phosphoethanolamine (n-C16:1) + H+ + Hexadecenoate (n-C16:1)  (periplasm)

529. Lysophospholipase L1 (2-acylglycerophosphoethanolamine, n-C16:1) (periplasm) (LPLIPAL1E161pp), EC 3.1.1.5, 3.1.2.-
   1-Acyl-sn-glycero-3-phosphoethanolamine (n-C16:1) + H2O → Sn-Glycero-3-phosphoethanolamine + H+ + Hexadecenoate (n-C16:1)  (periplasm)
   Genes: PA14_27160

530. 3R  3 Hydroxyacyl CoANADP oxidoreductase (RHACOAR101), EC 1.1.1.100
   3 oxo 4Z decenoyl CoA + H+ + Nicotinamide adenine dinucleotide phosphate - reduced ⇌ 3 Hydroxy 4Z decenoyl CoA + Nicotinamide adenine dinucleotide phosphate  (cytosol)
   Genes: PA14_25660

531. R  Hydroxyacyl CoANADP oxidoreductase (RHACOAR142), EC 1.1.1.100
   3 oxo 5Z 8Z tetradec dienyl CoA + H+ + Nicotinamide adenine dinucleotide phosphate - reduced ⇌ 3 hydroxy 5Z 8Z tetradecedienyl CoA + Nicotinamide adenine dinucleotide phosphate  (cytosol)
   Genes: PA14_25660

532. R  Hydroxyacyl CoANADP oxidoreductase (RHACOARP70), EC 1.1.1.100
   3 Oxophenylheptanoyl CoA + H+ + Nicotinamide adenine dinucleotide phosphate - reduced ⇌ 3 Hydroxyphenylheptanoyl CoA + Nicotinamide adenine dinucleotide phosphate  (cytosol)
   Genes: PA14_25660

533. 3R  3 Hydroxyacyl CoANADP oxidoreductase (RHACOAR70), EC 1.1.1.100
   3 oxoheptanoyl CoA + H+ + Nicotinamide adenine dinucleotide phosphate - reduced ⇌ 3 Hydroxyheptanoyl CoA + Nicotinamide adenine dinucleotide phosphate  (cytosol)
   Genes: PA14_25660

534. R  Hydroxyacyl CoANADP oxidoreductase (RHACOARP80), EC 1.1.1.100
   3 Oxophenyloctanoyl CoA + H+ + Nicotinamide adenine dinucleotide phosphate - reduced ⇌ 3 Hydroxyphenyloctanoyl CoA + Nicotinamide adenine dinucleotide phosphate  (cytosol)
   Genes: PA14_25660

535. R  Hydroxyacyl CoANADP oxidoreductase (RHACOARP90), EC 1.1.1.100
   3 Oxophenylnonanoyl CoA + H+ + Nicotinamide adenine dinucleotide phosphate - reduced ⇌ 3 Hydroxyphenylnonanoyl CoA + Nicotinamide adenine dinucleotide phosphate  (cytosol)
   Genes: PA14_25660

536. R  Hydroxyacyl CoANADP oxidoreductase (RHACOARP60), EC 1.1.1.100
   3 Oxophenylhexanoyl CoA + H+ + Nicotinamide adenine dinucleotide phosphate - reduced ⇌ 3 Hydroxyphenylhexanoyl CoA + Nicotinamide adenine dinucleotide phosphate  (cytosol)
   Genes: PA14_25660

537. R  Hydroxyacyl CoANADP oxidoreductase (RHACOAR121d6), EC 1.1.1.100
   3 oxo 6Z dodedecenyl CoA + H+ + Nicotinamide adenine dinucleotide phosphate - reduced ⇌ 3 hydroxy 6Z dodedecenyl CoA + Nicotinamide adenine dinucleotide phosphate  (cytosol)
   Genes: PA14_25660

538. 3R  3 Hydroxyacyl CoANADP oxidoreductase (RHACOAR90), EC 1.1.1.100
   3 Oxononanoyl CoA + H+ + Nicotinamide adenine dinucleotide phosphate - reduced ⇌ 3 Hydroxynonanoyl CoA + Nicotinamide adenine dinucleotide phosphate  (cytosol)
   Genes: PA14_25660

539. R  Hydroxyacyl CoANADP oxidoreductase (RHACOART60), EC 1.1.1.100
   3 Oxo 6 acetylthiohexanoyl CoA + H+ + Nicotinamide adenine dinucleotide phosphate - reduced ⇌ 3 Hydroxy 6 acetylthiohexanoyl CoA + Nicotinamide adenine dinucleotide phosphate  (cytosol)
   Genes: PA14_25660

540. R  Hydroxyacyl CoANADP oxidoreductase (RHACOAR141d5), EC 1.1.1.100
   3 oxo 5Z tetradecenyl CoA + H+ + Nicotinamide adenine dinucleotide phosphate - reduced ⇌ 3 hydroxy 5Z tetradecenyl CoA + Nicotinamide adenine dinucleotide phosphate  (cytosol)
   Genes: PA14_25660

541. R  Hydroxyacyl CoANADP oxidoreductase (RHACOARP40), EC 1.1.1.100
   3 Oxophenylbutanoyl CoA + H+ + Nicotinamide adenine dinucleotide phosphate - reduced ⇌ 3 Hydroxyphenylbutanoyl CoA + Nicotinamide adenine dinucleotide phosphate  (cytosol)
   Genes: PA14_25660

542. R  Hydroxyacyl CoANADP oxidoreductase (RHACOARP50), EC 1.1.1.100
   3 Oxophenylpentanoyl CoA + H+ + Nicotinamide adenine dinucleotide phosphate - reduced ⇌ 3 Hydroxyphenylpentanoyl CoA + Nicotinamide adenine dinucleotide phosphate  (cytosol)
   Genes: PA14_25660

543. R  Hydroxyacyl CoANADP oxidoreductase (RHACOARP100), EC 1.1.1.100
   3 Oxophenyldecanoyl CoA + H+ + Nicotinamide adenine dinucleotide phosphate - reduced ⇌ 3 Hydroxyphenyldecanoyl CoA + Nicotinamide adenine dinucleotide phosphate  (cytosol)
   Genes: PA14_25660

544. rxn12880_pphn
   2-nonaprenyl-3-methyl-6-methoxy-1,4-benzoquinol + Prephenate + Nicotinamide adenine dinucleotide → 3-Demethylubiquinol-9 + Phenylpyruvate + CO2 + Nicotinamide adenine dinucleotide - reduced  (cytosol)
   Genes: PA14_13290 and PA14_13300

545. 2-octaprenylphenol hydroxylase (rxn13107_pphn)
   2-nonaprenylphenol + Prephenate + Nicotinamide adenine dinucleotide → 2-nonaprenyl-6-hydroxyphenol + Phenylpyruvate + CO2 + Nicotinamide adenine dinucleotide - reduced  (cytosol)
   Genes: PA14_13290 and PA14_13300

546. 2-octaprenyl-6-methoxyphenol hydroxylase (rxn13108_pphn)
   2-nonaprenyl-6-methoxyphenol + Nicotinamide adenine dinucleotide + Prephenate → 2-nonaprenyl-6-methoxy-1,4-benzoquinol + CO2 + Nicotinamide adenine dinucleotide - reduced + Phenylpyruvate  (cytosol)
   Genes: PA14_13290 and PA14_13300

547. QMO2_q9
   2 O2 + Ubiquinol-9 → 2 H+ + 2 Superoxide anion + Ubiquinone-9  (cytosol)
   Genes: PA14_18180

548. L-aspartate oxidase (ASPO3_q9), EC 1.4.3.16
   L-Aspartate + Ubiquinone-9 → H+ + Iminoaspartate + Ubiquinol-9  (cytosol)
   Genes: PA14_54450

549. NADHPYO
   Nicotinamide adenine dinucleotide - reduced + pyocyanin + H+ → Nicotinamide adenine dinucleotide + reduced pyocyanin  (cytosol)

550. Aldehyde dehydrogenase  4 hydroxyphenylacetaldehyde  NAD (4HALDD), EC 1.2.1.53
   4-Hydroxyphenylacetaldehyde + H2O + Nicotinamide adenine dinucleotide → 4-Hydroxyphenylacetate + 2 H+ + Nicotinamide adenine dinucleotide - reduced  (cytosol)

551. 4 hydroxyphenylacetate 3 monooxygenase nadh (HPA3MO), EC 1.14.14.9, 1.5.1.36
   H+ + Nicotinamide adenine dinucleotide - reduced + O2 + 4-Hydroxyphenylacetate → H2O + Nicotinamide adenine dinucleotide + 3-4-Dihydroxyphenylacetate  (cytosol)
   Genes: PA14_10990 and PA14_11000

552. OPET decarboxylase (OPETDC), EC 4.1.1.68, 5.3.3.-
   5-Carboxy-2-oxohept-3-enedioate + H+ → 2-Hydroxyhepta-2-4-dienedioate + CO2  (cytosol)
   Genes: PA14_10640

553. unknown enzyme (rxn13796)
   beta-hydroxydecanoyl-beta-hydroxydecanoyl-S-CoA + H2O ⇌ 3-hydroxydecanoyl-3-hydroxydecanoate + Coenzyme A + H+  (cytosol)

554. NADPHPYO
   H+ + Nicotinamide adenine dinucleotide phosphate - reduced + pyocyanin → Nicotinamide adenine dinucleotide phosphate + reduced pyocyanin  (cytosol)

555. PYOO2exNET
   0.935 O2 + reduced pyocyanin → 0.58 H+ + 0.71 H2O + 0.58 O2- + pyocyanin  (extracellular space)

556. SPODMex
   2 O2- + 2 H+ → O2 + H2O2  (extracellular space)

557. S-2-hydroxyglutarate oxidase (SHGO)
   (S)-2-Hydroxyglutarate + O2 → 2-Oxoglutarate + Hydrogen peroxide  (cytosol)
   Genes: PA14_67970

558. Amylomaltase (maltohexaose) (AMALT4), EC 2.4.1.25
   Maltose + Maltohexaose → D-Glucose + Maltoheptaose  (cytosol)
   Genes: PA14_36590

559. Maltooligosyltrehalose synthase (maltoheptaose) (MOTS4), EC 5.4.99.15
   Maltoheptaose → Maltopentaosyltrehalose  (cytosol)
   Genes: PA14_36605

560. Maltooligosyltrehalose trehalohydrolase (maltopentaosyltrehalose) (MOTH4), EC 3.2.1.141
   H2O + Maltopentaosyltrehalose → Maltopentaose + Trehalose  (cytosol)
   Genes: PA14_36580

561. Maltooligosyltrehalose synthase (maltopentaose) (MOTS2), EC 5.4.99.15
   Maltopentaose → Maltotriosyltrehalose  (cytosol)
   Genes: PA14_36605

562. Maltooligosyltrehalose trehalohydrolase (maltotriosyltrehalose) (MOTH2), EC 3.2.1.141
   H2O + Maltotriosyltrehalose → Maltotriose + Trehalose  (cytosol)
   Genes: PA14_36580

563. Amylomaltase (maltotriose) (AMALT1), EC 2.4.1.25
   Maltose + Maltotriose → D-Glucose + Maltotetraose  (cytosol)
   Genes: PA14_36590

564. Maltooligosyltrehalose synthase (maltotetraose) (MOTS1), EC 5.4.99.15
   Maltotetraose → Maltosyltrehalose  (cytosol)
   Genes: PA14_36605

565. Maltooligosyltrehalose trehalohydrolase (maltosyltrehalose) (MOTH1), EC 3.2.1.141
   H2O + Maltosyltrehalose → Maltose + Trehalose  (cytosol)
   Genes: PA14_36580

566. Amylomaltase (maltotetraose) (AMALT2), EC 2.4.1.25
   Maltose + Maltotetraose → D-Glucose + Maltopentaose  (cytosol)
   Genes: PA14_36590

567. Amylomaltase (maltopentaose) (AMALT3), EC 2.4.1.25
   Maltose + Maltopentaose → D-Glucose + Maltohexaose  (cytosol)
   Genes: PA14_36590

568. Maltooligosyltrehalose synthase (maltohexaose) (MOTS3), EC 5.4.99.15
   Maltohexaose → Maltotetraosyltrehalose  (cytosol)
   Genes: PA14_36605

569. Maltooligosyltrehalose trehalohydrolase (maltotetraosyltrehalose) (MOTH3), EC 3.2.1.141
   H2O + Maltotetraosyltrehalose → Maltotetraose + Trehalose  (cytosol)
   Genes: PA14_36580

570. Flavin reductase (NAD) (FLVRx), EC 1.5.1.41, 1.5.1.36
   H+ + Nicotinamide adenine dinucleotide - reduced + Riboflavin → Nicotinamide adenine dinucleotide + Reduced riboflavin  (cytosol)
   Genes: PA14_10990

571. Salmochelin S4 Fe III reduction Fe III unloading (SALCHS4FER3)
   Reduced riboflavin + 2 Salmochelin-S4-Fe-III → 2 Fe2+ + 2 H+ + Riboflavin + 2 Salmochelin-S4  (cytosol)

572. Glutaredoxin reductase (GRXR), EC 1.8.4.2
   Glutaredoxin (oxidized) + 2 Reduced glutathione → Glutaredoxin (reduced) + Oxidized glutathione  (cytosol)
   Genes: PA14_67740

573. Phosphoadenylyl-sulfate reductase (glutaredoxin) (PAPSR2), EC 1.8.4.8
   Glutaredoxin (reduced) + 3'-Phosphoadenylyl sulfate → Glutaredoxin (oxidized) + 2 H+ + Adenosine 3',5'-bisphosphate + Sulfite  (cytosol)
   Genes: PA14_41840 and PA14_67740